Organism: Rattus norvegicus
Source: iPTMnet
Note: the organism is that of the substrates

Substrates (phosphorylation sites) (1):
- Sh3bp5 (SH3-domain binding protein 5): S353 (UniProt); S423 (UniProt); PMID 15158451

Enzyme: MAPK12
